Curated chemical-gene interactions, Comparative Toxicogenomics Database
Organism: Caenorhabditis elegans

Interactions in context:
- TBB-2 gene mutant form results in decreased susceptibility to the compound (PMID 12937270)

Effects on cell and tissue processes:
- the compound results in decreased hatching, in Ovum (PMID 26987796)

Compound: Benomyl (MeSH D001542)
